# tektin-2
KEGG ortholog K18629
Symbol: TEKT2

Functional classification:
KEGG Orthology (KO) > Brite Hierarchies > Protein families: signaling and cellular processes > Cilium and associated proteins
KEGG Orthology (KO) > Brite Hierarchies > Protein families: signaling and cellular processes > Cytoskeleton proteins
Cilium and associated proteins > Motile cilia and associated proteins > Tektins
Cytoskeleton proteins > Eukaryotic cytoskeleton proteins > Microtubules > Tubulin-binding proteins > Others

Genes in model organisms:
Homo sapiens (human): TEKT2
Mus musculus (house mouse): Tekt2
Drosophila melanogaster (fruit fly): CG3085
Rattus norvegicus (rat): Tekt2
Danio rerio (zebrafish): tekt2

References:
Iguchi N et al. Cloning and characterization of the human tektin-t gene. Mol Hum Reprod 8:525-30 (2002) doi:10.1093/molehr/8.6.525
